sulfate adenylyltransferase

Organism: Escherichia coli K-12

Subunits
Sulfate adenylyltransferase subunit 2 (cysD, UniProt P21156), 4 copies, EC 2.7.7.4. Involved in catalytic activity. ATP + sulfate = diphosphate + adenylyl sulfate.
Sulfate adenylyltransferase subunit 1 (cysN, UniProt P23845), 4 copies, EC 2.7.7.4. Involved in GTPase activity. May be the GTPase, regulating ATP sulfurylase activity.

Reactions catalysed
Adenosine triphosphate + Hydrogen Ion + Sulfate => Adenosine phosphosulfate + Pyrophosphate